YCK1 (SGD:S000001177)
GO-CAM causal activity model. Organism: Saccharomyces cerevisiae S288C.

Annotated activities:
- YCK1 acts in response to glucose [PMID 14755054]
- YCK1 acts causally upstream of or within cellular bud site selection [PMID 10198058]
- YCK1 acts in glucose mediated signaling pathway [PMID 27630263]
- YCK1 acts in cell morphogenesis [PMID 8474447]
- YCK1 acts in positive regulation of ubiquitin-dependent endocytosis [PMID 9548714]
- YCK1 has protein kinase activity [PMID 16319894]
- YCK1 has protein serine/threonine kinase activity [PMID 8474447]
Other statements:
- YCK1 (located in cell periphery) [PMID 26928762]
- YCK1 (located in endoplasmic reticulum) [PMID 11914276]
- YCK1 (located in mitochondrion) [PMID 16823961]
- YCK1 (located in plasma membrane) [PMID 8034689]